Receptor: Gucy2e
Organism: Mus musculus
Protein name: Retinal guanylyl cyclase 1

Ligands in cell-cell communication lists:
Guca2b (Guanylate cyclase activator 2B): listed by Baccin 2020, ConnectomeDB2025, LIANA mouse consensus, OmniPath ligrecextra, Skelly 2018; inferred from the human pair; secreted ligand; curators' verdict: not expressed; PMID 9698373
Guca1a (Guanylyl cyclase-activating protein 1): listed by OmniPath ligrecextra; stimulation; PMID 9931003
Guca1b (Guanylyl cyclase-activating protein 2): listed by OmniPath ligrecextra; stimulation; PMID 9931003